pentacyclic triterpene biosynthesis

10 reactions in ModelSEED biochemistry, ordered through shared intermediates.

1. (3S)-2,3-epoxy-2,3-dihydrosqualene mutase (cyclizing, lupeol-forming) (rxn04327): Squalene 2,3-oxide => Lupeol. EC 5.4.99.41
2. (3S)-2,3-epoxy-2,3-dihydrosqualene mutase (cyclizing, beta-amyrin-forming) (rxn04330): Squalene 2,3-oxide => beta-Amyrin. EC 5.4.99.39
3. (3S)-2,3-epoxy-2,3-dihydrosqualene mutase (cyclizing, alpha-amyrin-forming) (rxn04332): Squalene 2,3-oxide => alpha-Amyrin. EC 5.4.99.40
4. (S)-2,3-epoxysqualene mutase (cyclizing, taraxerol-forming) (rxn16318): Squalene 2,3-oxide => Taraxerol. EC 5.4.99.35
5. (S)-2,3-epoxysqualene mutase (cyclizing, germanicol-forming) (rxn16556): Squalene 2,3-oxide => Germanicol. EC 5.4.99.34
6. (S)-2,3-epoxysqualene mutase (cyclizing, isomultiflorenol-forming) (rxn16557): Squalene 2,3-oxide => Isomultiflorenol. EC 5.4.99.36
7. (3S)-2,3-epoxy-2,3-dihydrosqualene mutase (cyclizing, glutinol-forming) (rxn16747): Squalene 2,3-oxide => Glutinol. EC 5.4.99.49
8. (3S)-2,3-epoxy-2,3-dihydrosqualene mutase (cyclizing, friedelin-forming) (rxn16748): Squalene 2,3-oxide => Friedelin. EC 5.4.99.50
9. (3S)-2,3-epoxy-2,3-dihydrosqualene mutase (cyclizing, delta-amyrin-forming) (rxn16753): Squalene 2,3-oxide => delta-Amyrin. EC 5.4.99.55
10. RXN-12102.c (rxn22389): Squalene 2,3-oxide => multiflorenol. EC 5.4.99.-

Classes: Triterpenoid Biosynthesis; Metabolic Clusters; Terpenoid Biosynthesis; Secondary Metabolite Biosynthesis

Contains: α-amyrin biosynthesis; lupeol biosynthesis